tacr1b (ZFIN:ZDB-GENE-091117-17)
GO-CAM causal activity model. Organism: Danio rerio.

Annotated activities:
- tacr1b acts causally upstream of or within cellular response to cocaine [direct assay: PMID 23256992]